Kininogen-1 (gene KNG1, UniProt P01042, HMDBP02063, locus 3q27); also called Alpha-2-thiol proteinase inhibitor, Bradykinin, Fitzgerald factor, HMWK, High molecular weight kininogen, Ile-Ser-Bradykinin, Kallidin I, Kallidin II, Kininogen-1 heavy chain, Kininogen-1 light chain, Low molecular weight growth-promoting factor, Lysyl-bradykinin, T-kinin, Williams-Fitzgerald-Flaujeac factor

Organism: Homo sapiens
Type: enzyme
Location: Secreted; extracellular space
General function: Involved in cysteine-type endopeptidase inhibitor activity
Specific function: (1) Kininogens are inhibitors of thiol proteases; (2) HMW-kininogen plays an important role in blood coagulation by helping to position optimally prekallikrein and factor XI next to factor XII; (3) HMW-kininogen inhibits the thrombin- and plasmin- induced aggregation of thrombocytes; (4) the active peptide bradykinin that is released from HMW-kininogen shows a variety of physiological effects:(4A) influence in smooth muscle contraction, (4B) induction of hypotension, (4C) natriuresis and diuresis, (4D) decrease in blood glucose level, (4E) it is a mediator of inflammation and causes (4E1) increase in vascular permeability, (4E2) stimulation of nociceptors (4E3) release of other mediators of inflammation (e.g. prostaglandins), (4F) it has a cardioprotective effect (directly via bradykinin action, indirectly via endothelium-derived relaxing factor action); (5) LMW-kininogen inhibits the aggregation of thrombocytes; (6) LMW- kininogen is in contrast to HMW-kininogen not involved in blood clotting
Domains: Cystatin (PF00031)

Associated metabolites:
Bradykinin

Gene Ontology:
Function: cysteine-type endopeptidase inhibitor activity; enzyme regulator activity; enzyme inhibitor activity; peptidase inhibitor activity; endopeptidase inhibitor activity

References:
PMID 19159218, PMID 14702039, PMID 15489334, PMID 16335952, PMID 14760718, PMID 19838169, PMID 12754519, PMID 19824718, PMID 6441591, PMID 2989293, PMID 3484703, PMID 3828072, PMID 2076202, PMID 4054110, PMID 3366244, PMID 4952632, PMID 7589467, PMID 2989294, PMID 3182782